# Very long-chain specific acyl-CoA dehydrogenase, mitochondrial (gene ACADVL, UniProt P49748, HMDBP08259, locus 17p13.1); also called VLCAD

Organism: Homo sapiens
EC: 1.3.8.9, 1.3.8.8
Location: Mitochondrion inner membrane
General function: Involved in acyl-CoA dehydrogenase activity
Specific function: Active toward esters of long-chain and very long chain fatty acids such as palmitoyl-CoA, mysritoyl-CoA and stearoyl-CoA. Can accommodate substrate acyl chain lengths as long as 24 carbons, but shows little activity for substrates of less than 12 carbons.
Domains: Acyl-CoA_dh_1 (PF00441), Acyl-CoA_dh_M (PF02770), Acyl-CoA_dh_N (PF02771)

## Reactions
A very-long-chain acyl-CoA+electron-transfer flavoprotein = a very-long-chain trans-2,3-dehydroacyl-CoA+reduced electron-transfer flavoprotein (experimental data)
reaction R01279 (experimental data)

## Associated metabolites
FAD; Palmityl-CoA; Heptadecanoyl CoA; Stearoyl-CoA; Eicosanoyl-CoA; Acetyl-CoA; Propionyl-CoA; Butyryl-CoA; Pentanoyl-CoA; Heptanoyl-CoA; Octanoyl-CoA; Nonanoyl-CoA; Decanoyl-CoA (n-C10:0CoA); Undecanoyl-CoA; Lauroyl-CoA; Tetracosanoyl-CoA; Crotonoyl-CoA; Glutaconyl-CoA; trans-2-Hexenoyl-CoA; (2E)-Octenoyl-CoA; (2E)-Decenoyl-CoA; (2E)-Tetradecenoyl-CoA; 3Z-dodecenoyl-CoA; (2E)-Dodecenoyl-CoA; Isobutyryl-CoA; 2-Methylhexanoyl-CoA; Isovaleryl-CoA; Pristanoyl-CoA; 2-Methylbutyryl-CoA; Acrylyl-CoA; (2E)-Hexadecenoyl-CoA; trans-Octadec-2-enoyl-CoA; Hexanoyl-CoA; FADH

## Pathways
Carnitine palmitoyl transferase deficiency (I) (SMP00538); Carnitine palmitoyl transferase deficiency (II) (SMP00541); Ethylmalonic Encephalopathy (SMP00181); Fatty acid Metabolism (SMP00051); fatty acid metabolism; Glutaric Aciduria Type I (SMP00185); Long chain acyl-CoA dehydrogenase deficiency (LCAD) (SMP00539); Medium chain acyl-coa dehydrogenase deficiency (MCAD) (SMP00542); Mitochondrial Beta-Oxidation of Short Chain Saturated Fatty Acids (SMP00480); mitochondrial fatty acid beta-oxidation; Short Chain Acyl CoA Dehydrogenase Deficiency (SCAD Deficiency) (SMP00235); Trifunctional protein deficiency (SMP00545); Very-long-chain acyl coa dehydrogenase deficiency (VLCAD) (SMP00540)

## Gene Ontology
Biological process: very long-chain fatty acid catabolic process; fatty acid beta-oxidation using acyl-CoA dehydrogenase; negative regulation of fatty acid biosynthetic process; negative regulation of fatty acid oxidation; regulation of cholesterol metabolic process; temperature homeostasis; activation of signaling protein activity involved in unfolded protein response; energy derivation by oxidation of organic compounds
Cellular component: mitochondrial nucleoid; mitochondrial inner membrane
Function: oxidoreductase activity, acting on the ch-ch group of donors; binding; catalytic activity; nucleoside binding; purine nucleoside binding; adenyl nucleotide binding; acyl-coa dehydrogenase activity; oxidoreductase activity; fad or fadh2 binding
Molecular function: long-chain-acyl-CoA dehydrogenase activity; flavin adenine dinucleotide binding; fatty-acyl-CoA binding; very-long-chain-acyl-CoA dehydrogenase activity
Process: metabolic process; oxidation reduction

## References
PMID 15489334, PMID 19608861, PMID 7668252, PMID 8845838, PMID 8554625, PMID 7769092, PMID 9973285, PMID 18227065, PMID 8554073, PMID 9546340, PMID 10077518